SynGO synapse annotation of Rab5a
GO-CAM causal activity model. Organism: Rattus norvegicus.
Rationale: Rab5A was detected by mass spectrometry on highly purified synaptic vesicles. This was further validated using anti-Rab5 antibody by immunoblotting and by staining of GFP-Rab5A with synaptophysin in transiently transfected hippocampal neurons. The presence of Rab5A in synaptic vesicles was separately identified in another study (Takamori et al., 2006; PMID 17110340) by mass spectrometry.. Experimental description: Legend to Figure 2. "Enrichment profiles of Rab GTPases on purified SVs isolated from rat brain homogenates, determined by quantitative immunoblotting" Species of OE Rab5A in Fig 4 is human. Other figures show localization of endogenous rat protein. Annotation accepted against rat species based on Table 1 and Fig 2.
Gene products: Rab5a

Annotated activities:
1. activity of Rab5a [PMID 20926670]
   occurs in: synaptic vesicle membrane (part of cerebral hemisphere) [PMID 20926670]
2. activity of Rab5a [PMID 20926670]
   occurs in: synaptic vesicle membrane (part of hippocampal formation) [PMID 20926670]